FANCL (FA complementation group L)
Homo sapiens, PhosphoSitePlus regulatory sites

Protein type: EC 6.3.2.-; EC 6.3.2.19; Ligase; UBIQUITIN LIGASE; Ubiquitin conjugating system; Ubiquitin ligase
UniProt: Q9NW38

Modified sites with a known effect (1):
- T178 phosphorylation: VPFCASWtPQSSLIS | domain FANCL_d2 | function: protein stabilization | PMID 23783032
